Compound: allo-Hydroxy-L-lysine
KEGG compound C16742
Also called: Allohydroxy-L-lysine

Properties
* Formula: C6H14N2O3
* Exact mass: 162.1004
* Mol weight: 162.187

Cross-references
* PubChem: 96023266
* ChEBI: 64035
* NIKKAJI: J38.542E
